Curated chemical-gene interactions, Comparative Toxicogenomics Database
Organism: Mus musculus

Interactions in context:
- the compound inhibits the reaction [TNF protein results in increased secretion of IL6 protein] (PMID 10496964)
- the compound inhibits the reaction [TNF protein results in increased expression of NFKBIA mRNA] (PMID 10496964)
- apicidin inhibits the reaction [the compound inhibits the reaction [Lipopolysaccharides results in increased expression of ZFP36 mRNA]] (PMID 15710351)
- Mifepristone inhibits the reaction [the compound inhibits the reaction [Lipopolysaccharides results in increased expression of ZFP36 mRNA]] (PMID 15710351)
- the compound inhibits the reaction [Lipopolysaccharides results in increased expression of ZFP36 mRNA] (PMID 15710351)
- the compound inhibits the reaction [Lipopolysaccharides results in increased expression of ZFP36 protein] (PMID 15710351)
- trichostatin A inhibits the reaction [the compound inhibits the reaction [Lipopolysaccharides results in increased expression of ZFP36 mRNA]] (PMID 15710351)

Compound: RU24858 (MeSH C000589029)
